# phosphoglycerol geranylfarnesyltransferase
KEGG ortholog K25920
EC: 2.5.1.155

## Functional classification
- KEGG Orthology (KO) > Not Included in Pathway or Brite > Unclassified: metabolism > Enzymes with EC numbers
- Enzymes > 2. Transferases > 2.5  Transferring alkyl or aryl groups, other than methyl groups > 2.5.1  Transferring alkyl or aryl groups, other than methyl groups (only sub-subclass identified to date) > 2.5.1.155  phosphoglycerol geranylfarnesyltransferase

## Cross-references
- COG: COG1646

## References
- Yoshida R et al. Biosynthetic machinery for C25,C25-diether archaeal lipids from the hyperthermophilic archaeon Aeropyrum pernix. Biochem Biophys Res Commun 497:87-92 (2018) doi:10.1016/j.bbrc.2018.02.028
